Regulator: NR1I2 (nuclear receptor subfamily 1 group I member 2)
Species: Homo sapiens
Database: CollecTRI2
Regulator class: DNA-binding transcription factor
Content: signed links from curated resources and from text mining of abstracts (ExTRI2); counts in brackets are statements of an increase or a decrease

Activated targets (155):
- FOSL1: TRRUST; PMID 21072196
- GSTM1: ExTRI2; PMID 18381355
- CYP4F12: ExTRI2, HTRI, TRRUST, NTNU Curated, DoRothEA_A; PMID 19129222
- DLK1: ExTRI2 (2 up, 0 down); PMID 28541575, 24690595
- MSX2: ExTRI2, GEREDB, NTNU Curated (2 up, 0 down); PMID 17875939, 19949268, 24509263
- BECN1: ExTRI2; PMID 19997066
- CYP2D6: ExTRI2; PMID 17637504
- MYOG: ExTRI2; PMID 33163657
- PLIN2 (perilipin 2): ExTRI2; PMID 37218081
- CYP2C8: ExTRI2, TRRUST (6 up, 0 down); PMID 18096673, 27878971, 11865669, 20086032, 15933212, 20214592, 17637504, 29802934 and 3 more
- ABCB4: ExTRI2 (10 up, 2 down); PMID 23878263, 16837625, 15322232, 28303499, 29209109, 22927137, 19407337, 24101390 and 4 more
- ABCB1 (ATP binding cassette subfamily B member 1): ExTRI2, TRRUST, SIGNOR, GEREDB (151 up, 13 down); PMID 18540626, 20624464, 20719396, 20921307, 20041327, 20558333, 12788075, 28270768 and 146 more
- PPIF: ExTRI2; PMID 10462436
- SELE: ExTRI2; PMID 26775663
- SULT2A1: ExTRI2, GEREDB (13 up, 2 down); PMID 15541768, 14978251, 17687072, 17123747, 26504856, 17595319, 15198932, 20962047 and 1 more
- CYP3A5: ExTRI2, NTNU Curated (15 up, 1 down); PMID 15252010, 21733184, 29914136, 15309450, 22994453, 28941036, 28676933, 30799725 and 10 more
- CYP3A7: ExTRI2, NTNU Curated (5 up, 0 down); PMID 22253426, 15309450, 29914136, 10403778, 11162490, 20818746
- BIRC2: ExTRI2; PMID 18096695
- SLCO1A2: ExTRI2 (12 up, 5 down); PMID 20635135, 11901222, 15102944, 28128437, 12695338, 16397270, 19010908, 11602523 and 10 more
- CCNB1: ExTRI2; PMID 36030841
- SULT1C3: ExTRI2; PMID 24335393
- CCND1: ExTRI2, NTNU Curated (2 up, 0 down); PMID 19847806, 36731186
- SQSTM1: ExTRI2; PMID 29908302
- ABCC3: ExTRI2, GEREDB (14 up, 7 down); PMID 12695338, 19593667, 16620787, 14570758, 28356150, 11744617, 23137910, 34217791 and 5 more
- CYP24A1: ExTRI2, NTNU Curated (17 up, 5 down); PMID 15630458, 17585873, 18981260, 16691293, 22010421
- HMGCR: ExTRI2 (2 up, 0 down); PMID 33687065, 38103317
- BBC3: ExTRI2, HTRI; PMID 19129222, 19123943
- FAM20A: ExTRI2 (2 up, 0 down); PMID 25749104, 31212662
- CES2: ExTRI2 (15 up, 1 down); PMID 37990879, 26340669, 31005591, 33686088, 17003103, 23271276, 22204136, 31251978 and 2 more
- TGFB1: ExTRI2 (2 up, 0 down); PMID 21806984, 16831602
- PGP (phosphoglycolate phosphatase): ExTRI2 (18 up, 1 down); PMID 30312753, 23360470, 15535420, 31105024, 29911380, 31935134, 30991038, 29863087 and 19 more
- CYP8B1: ExTRI2, NTNU Curated (2 up, 1 down); PMID 15322103, 27932985, 28756207
- SLC17A5 (solute carrier family 17 member 5): ExTRI2; PMID 19460945, 38166548
- CSTB: ExTRI2; PMID 33986260
- SLCO1B3: ExTRI2; PMID 12055601, 18321482
- B3GAT2: ExTRI2; PMID 23327618, 25835148, 15807509, 27681103
- THBS1: TRRUST; PMID 21072196
- PLA2G2A: ExTRI2 (2 up, 0 down); PMID 19250336
- ALAS1: ExTRI2; PMID 28903501, 17298222
- PDZK1: ExTRI2; PMID 30831268
- ABCG2: ExTRI2, GEREDB (6 up, 1 down); PMID 18692485, 23123212, 36212403, 33686088, 36510663, 32077332, 22093699, 18381355 and 1 more
- SLCO1B1 (solute carrier organic anion transporter family member 1B1): ExTRI2, GEREDB (8 up, 0 down); PMID 12695338, 11248085, 38132446, 15684063, 32561593, 14705863, 15670600, 20921307 and 4 more
- RAB3A: TRRUST; PMID 21072196
- ABCC4: ExTRI2; PMID 34079330, 28970358
- ABCG1 (ATP binding cassette subfamily G member 1): ExTRI2; PMID 32292343
- CDK1: ExTRI2; PMID 22698814
- SULT1C4: ExTRI2 (3 up, 0 down); PMID 27130351, 24335393
- NPC1L1: ExTRI2 (3 up, 0 down); PMID 38103317, 25811240, 30728326
- LPIN1 (lipin 1): ExTRI2; PMID 23349477
- UGT1A3: ExTRI2; PMID 15316010, 24641623
- THRSP: ExTRI2, TRRUST (5 up, 0 down); PMID 19437491, 20185760, 23348573
- CYP2C18: ExTRI2, GEREDB (5 up, 1 down); PMID 20371638, 18794335, 14613717, 23160821
- POR: ExTRI2 (6 up, 0 down); PMID 31825663, 27856527, 28903501
- TPP1: ExTRI2; PMID 33986260
- IFNB1: ExTRI2; PMID 28542326
- KLF6: TRRUST; PMID 21072196
- CYP1A1: ExTRI2 (4 up, 2 down); PMID 12181440, 28428138, 36145217, 26643992, 31796845, 32120108, 21787672, 17637504 and 2 more
- BAX: ExTRI2; PMID 19123943
- CYP21A2: ExTRI2 (7 up, 0 down); PMID 21376070, 12181440, 22503787, 23160821, 29709908, 15340055, 17159084, 24413062 and 1 more
- MMP2: ExTRI2; PMID 24742991
- SLC22A1: ExTRI2 (3 up, 5 down); PMID 26920453, 17553914, 25039279, 21270793, 32127372
- TNFRSF12A: TRRUST; PMID 21072196
- CYP2B6: ExTRI2, TRRUST (46 up, 3 down); PMID 18096673, 19928584, 11502872, 21487929, 12571232, 19833192, 18765524, 19702527 and 51 more
- PPARGC1B: ExTRI2; PMID 22723881
- IL10: ExTRI2, TRRUST (2 up, 0 down); PMID 22285937, 20173028
- CIDEA: ExTRI2; PMID 22723881
- CYP2B7P: ExTRI2 (3 up, 0 down); PMID 11996099, 12664659, 16054614, 12369894, 15832810, 15792627
- SOCS3: ExTRI2; PMID 30465708
- CDC42: ExTRI2; PMID 35525269
- DIO2: ExTRI2; PMID 22723881
- BDNF: ExTRI2 (2 up, 0 down); PMID 24781516
- PCSK9: ExTRI2 (2 up, 0 down); PMID 33687065
- FGF19: ExTRI2, TRRUST, GEREDB (7 up, 3 down); PMID 17696253, 28756207, 21747170, 17456796, 28043194, 32024859
- CYP1A2: ExTRI2, GEREDB (16 up, 2 down); PMID 18989830, 16141365, 18052847, 12181440, 25377539, 38044107, 28428138, 28887089 and 11 more
- CCN2: ExTRI2 (2 up, 0 down); PMID 33782543
- CYP2A6: ExTRI2, GEREDB (5 up, 0 down); PMID 17827782, 16857725, 29914136, 19702528
- REN: ExTRI2; PMID 32344455
- NLRP3: ExTRI2 (3 up, 0 down); PMID 25202020, 28546421, 31004077
- TBK1: ExTRI2; PMID 32466380
- UGT1A8: ExTRI2; PMID 25364403
- MMP3: ExTRI2; PMID 24742991
- PCK1: ExTRI2 (5 up, 1 down); PMID 33686088, 28911860, 26392083, 29212764, 27932985
- JAK2: ExTRI2; PMID 19997066
- VCAM1: ExTRI2; PMID 26775663
- SLCO2B1: ExTRI2 (2 up, 0 down); PMID 29212764, 34217791
- HMOX1: ExTRI2, NTNU Curated (2 up, 1 down); PMID 22541814, 37269088, 19997066
- BCL2L1: ExTRI2, TRRUST (4 up, 0 down); PMID 16085054, 19997066
- PPP3CA: ExTRI2; PMID 32818017
- SLC5A5: ExTRI2; PMID 20300827
- SLC16A1: ExTRI2; PMID 34298852
- SLC34A1: ExTRI2; PMID 19898264
- CYP2C9: ExTRI2, TRRUST, GEREDB, NTNU Curated (34 up, 1 down); PMID 16749864, 18096673, 21292004, 20167002, 19702536, 14600250, 11865669, 15919766 and 25 more
- INSIG1: ExTRI2 (5 up, 0 down); PMID 18187584
- CYP4F3: ExTRI2 (18 up, 1 down); PMID 19928584, 11162490, 22634049, 26063058, 26259606, 14989258, 22050110, 9784494 and 23 more
- ARNT (aryl hydrocarbon receptor nuclear translocator): ExTRI2; PMID 27856527
- PPIG: ExTRI2 (4 up, 4 down); PMID 19505191, 34531948, 22466549, 16828826, 21733184, 27036855, 34380920, 33336382 and 1 more
- UGT1A1: ExTRI2, TRRUST, SIGNOR (51 up, 9 down); PMID 18172616, 22371261, 24996308, 36720308, 28128437, 22829544, 18765524, 15102944 and 45 more
- PPARG (peroxisome proliferator activated receptor gamma): ExTRI2, NTNU Curated (2 up, 0 down); PMID 18072748, 18242221, 27806127, 37218081, 16556603
- CXCL10: ExTRI2; PMID 21806984
- PTAFR: TRRUST; PMID 19703903
- ABCB11: ExTRI2 (3 up, 1 down); PMID 15456840, 19407337, 30465708, 27637290
- ESR1: ExTRI2 (3 up, 1 down); PMID 19011999, 17341619, 12970323
- CYP1B1: ExTRI2 (2 up, 1 down); PMID 28428138, 12870655, 30092417
- SLC13A5: ExTRI2 (10 up, 0 down); PMID 25628225, 34943889, 34677420
- MTTP (microsomal triglyceride transfer protein): ExTRI2; PMID 30728326
- CYP2S1: ExTRI2; PMID 21970748
- GSTA1: ExTRI2; PMID 16608920, 18381355
- AKT2: ExTRI2; PMID 27545875
- ABCC1: ExTRI2; PMID 11836020, 15833929
- DIO3: ExTRI2 (2 up, 0 down); PMID 28541575, 24690595
- GSTK1: ExTRI2; PMID 22166712, 23327618
- DEFB103B: ExTRI2; PMID 19103770
- UGT1A4: ExTRI2 (2 up, 0 down); PMID 24641623, 35346142
- SLC34A2: ExTRI2, GEREDB (5 up, 0 down); PMID 19898264
- NR1I3: ExTRI2, GEREDB (3 up, 1 down); PMID 15726644, 26612838, 12181440, 29123032, 33041817, 16724925
- ABCC11: ExTRI2; PMID 22332017
- ROCK1: ExTRI2; PMID 35525269
- ALPP: ExTRI2 (2 up, 0 down); PMID 33851518
- SGK2 (serum/glucocorticoid regulated kinase 2): ExTRI2 (2 up, 0 down); PMID 24204015
- MCAM: NTNU Curated (3 up, 0 down); PMID 19703903
- ATM: ExTRI2 (2 up, 0 down); PMID 35372071
- PDCD4: ExTRI2 (4 up, 0 down); PMID 32376574
- SERPINE1 (serpin family E member 1): ExTRI2; PMID 26379245
- PON1 (paraoxonase 1): ExTRI2; PMID 26434531, 22653878
- CDC20: ExTRI2; PMID 22698814
- CD36: GEREDB, NTNU Curated; PMID 19436068, 18072748, 18242221
- CES1: ExTRI2, HTRI (6 up, 1 down); PMID 19129222, 37990879, 26340669, 31005591
- UGT1A6: ExTRI2, GEREDB (4 up, 0 down); PMID 14586772, 19144771, 16399343, 15316010, 18381355, 18094037
- CYP2C19 (cytochrome P450 family 2 subfamily C member 19): ExTRI2, HTRI, GEREDB (11 up, 0 down); PMID 12869636, 16936065, 27467078, 29718219, 20086032, 12668916, 19702536, 12130704
- CYP3A4: ExTRI2, HTRI, TRRUST, SIGNOR, NTNU Curated, DoRothEA_A (704 up, 38 down); PMID 16608838, 19129222, 12601364, 15269186, 18540626, 19232333, 21342487, 11991950 and 569 more
- CORO1C: TRRUST; PMID 21072196
- ABCC2: ExTRI2 (24 up, 4 down); PMID 28432535, 11706036, 38166548, 15726644, 24905729, 11836020, 15309450, 27155371 and 26 more
- DHCR24: ExTRI2; PMID 22101211
- UGT1A10: ExTRI2; PMID 25364403
- PPARGC1A: ExTRI2, NTNU Curated (2 up, 1 down); PMID 15331348, 33686088, 22723881
- KLK3: ExTRI2; PMID 24924803
- NOS2: ExTRI2 (3 up, 0 down); PMID 19123943, 11891851, 28778997
- MCL1 (MCL1 apoptosis regulator, BCL2 family member): ExTRI2; PMID 18096695
- PRL: ExTRI2 (8 up, 5 down); PMID 15456840, 16381673, 17435798, 15833929, 16928788, 35773338
- CYP27A1: ExTRI2 (2 up, 0 down); PMID 17088262
- UGT2A3 (UDP glucuronosyltransferase family 2 member A3): ExTRI2; PMID 18523138
- KRAS: ExTRI2; PMID 34447675
- ZAP70: ExTRI2; PMID 12370413
- BCRP1: ExTRI2; PMID 36857429, 36402040
- NEK2: ExTRI2; PMID 36030841
- CDON: ExTRI2; PMID 35421365
- BAG3: ExTRI2; PMID 18096695
- UCP3: ExTRI2; PMID 22723881
- INSIG2: ExTRI2; PMID 18925944, 20005886
- SCD: ExTRI2 (3 up, 0 down); PMID 23874477
- SREBF2: ExTRI2; PMID 33687065
- RGCC: ExTRI2; PMID 29212764
- FABP4: ExTRI2 (4 up, 0 down); PMID 33901630
- UGT1A9: ExTRI2; PMID 36408246
- FASN: ExTRI2 (2 up, 0 down); PMID 19437491, 16556603

Repressed targets (86):
- CXCL8 (C-X-C motif chemokine ligand 8): ExTRI2 (4 up, 2 down); PMID 21806984, 33686088, 19098387, 29410518
- GLI1 (GLI family zinc finger 1): ExTRI2; PMID 35421365
- BOC (BOC cell adhesion associated, oncogene regulated): ExTRI2; PMID 35421365
- MME (membrane metalloendopeptidase): ExTRI2; PMID 22698814
- GPT (glutamic--pyruvic transaminase): ExTRI2 (1 up, 1 down); PMID 19997066, 19460945
- CCN4 (cellular communication network factor 4): ExTRI2; PMID 24690595
- SLC51A (solute carrier family 51 member A): ExTRI2; PMID 17435798, 19562681
- SLCO2A1 (solute carrier organic anion transporter family member 2A1): ExTRI2; PMID 23137910
- NOD1 (nucleotide binding oligomerization domain containing 1): TRRUST; PMID 14688115
- SOCS1 (suppressor of cytokine signaling 1): ExTRI2 (1 up, 1 down); PMID 20173028
- IGFBP1 (insulin like growth factor binding protein 1): ExTRI2 (1 up, 2 down); PMID 26232425, 12659874
- FOS (Fos proto-oncogene, AP-1 transcription factor subunit): ExTRI2; PMID 22698814
- IFNG (interferon gamma): ExTRI2, GEREDB (1 up, 3 down); PMID 20173028
- NFKBIA (NFKB inhibitor alpha): ExTRI2 (1 up, 1 down); PMID 26759700, 36129348
- POU2F1 (POU class 2 homeobox 1): ExTRI2; PMID 27932985
- IL1A (interleukin 1 alpha): ExTRI2; PMID 20416375
- SREBF1 (sterol regulatory element binding transcription factor 1): ExTRI2 (1 up, 2 down); PMID 25182422, 29431616, 18187584
- CYP2E1 (cytochrome P450 family 2 subfamily E member 1): ExTRI2 (1 up, 1 down); PMID 33041817, 25350237
- APOA1 (apolipoprotein A1): ExTRI2 (1 up, 1 down); PMID 15225665, 20036888, 16123326
- ACACA (acetyl-CoA carboxylase alpha): ExTRI2 (1 up, 1 down); PMID 25182422, 16556603
- MYLK (myosin light chain kinase): ExTRI2 (0 up, 2 down); PMID 27440420
- CAT (catalase): ExTRI2; PMID 16195250
- G6PC1 (glucose-6-phosphatase catalytic subunit 1): ExTRI2, GEREDB, NTNU Curated (6 up, 8 down); PMID 17635106, 24204015, 26392083, 27932985
- CXADR (CXADR cell adhesion molecule): ExTRI2; PMID 10748001
- APOA4 (apolipoprotein A4): ExTRI2 (1 up, 1 down); PMID 19436068, 18925944
- PAPSS2 (3'-phosphoadenosine 5'-phosphosulfate synthase 2): ExTRI2 (1 up, 1 down); PMID 17993606, 19797606
- BAK1 (BCL2 antagonist/killer 1): ExTRI2; PMID 18096695
- NOS3 (nitric oxide synthase 3): ExTRI2 (1 up, 2 down); PMID 31211619
- SLC51B (SLC51 subunit beta): ExTRI2 (2 up, 2 down); PMID 24905729, 19407337, 17435798, 19562681
- CPT1A (carnitine palmitoyltransferase 1A): ExTRI2, GEREDB, NTNU Curated (0 up, 3 down); PMID 17267396
- HSPA1B (heat shock protein family A (Hsp70) member 1B): ExTRI2; PMID 20005348
- SCP2 (sterol carrier protein 2): GEREDB; PMID 19141872
- CXCL3 (C-X-C motif chemokine ligand 3): ExTRI2 (0 up, 2 down); PMID 33076328
- SULT1E1 (sulfotransferase family 1E member 1): ExTRI2, NTNU Curated (3 up, 10 down); PMID 21764778, 32798464, 17993606, 27932985
- HNF4A (hepatocyte nuclear factor 4 alpha): ExTRI2 (1 up, 8 down); PMID 26232425, 35646519, 19708687, 16799975, 15322103
- AKR1B10 (aldo-keto reductase family 1 member B10): ExTRI2 (3 up, 4 down); PMID 19542321, 25182422, 29431616, 23660342, 32404507
- CDKN1B (cyclin dependent kinase inhibitor 1B): ExTRI2; PMID 26574435
- CCL5 (C-C motif chemokine ligand 5): ExTRI2; PMID 21806984
- MAD2L1 (mitotic arrest deficient 2 like 1): ExTRI2; PMID 24486740
- FGF21 (fibroblast growth factor 21): ExTRI2 (0 up, 4 down); PMID 31374856
- ANAPC2 (anaphase promoting complex subunit 2): ExTRI2; PMID 24486740
- TNF (tumor necrosis factor): ExTRI2 (2 up, 6 down); PMID 21806984, 20416375, 27760163, 25527709, 28778997, 15860574
- SLC35A2 (solute carrier family 35 member A2): ExTRI2 (1 up, 2 down); PMID 12814968, 19144771, 36408246
- IL6 (interleukin 6): ExTRI2 (2 up, 2 down); PMID 27760163, 25527709, 19098387, 15860574
- NR0B2 (nuclear receptor subfamily 0 group B member 2): ExTRI2, GEREDB (2 up, 5 down); PMID 16455805, 22291651, 15670600, 22982774
- AHR (aryl hydrocarbon receptor): ExTRI2 (2 up, 2 down); PMID 27856527, 28428138, 31796845, 12181440, 26215100
- E2F1 (E2F transcription factor 1): ExTRI2; PMID 20531417
- GSTA2 (glutathione S-transferase alpha 2): ExTRI2 (1 up, 1 down); PMID 11865669, 27932985, 18381355
- CYP7A1 (cytochrome P450 family 7 subfamily A member 1): ExTRI2, HTRI, GEREDB, NTNU Curated (7 up, 14 down); PMID 15331348, 15629111, 15322103, 11248085, 22975079, 21354151, 12705905, 11602523 and 5 more
- IL1B (interleukin 1 beta): ExTRI2 (1 up, 3 down); PMID 25527709, 15860574, 30442521
- SLC10A1 (solute carrier family 10 member 1): ExTRI2 (1 up, 1 down); PMID 15456840, 12507762
- GADD45B (growth arrest and DNA damage inducible beta): ExTRI2, HTRI (3 up, 1 down); PMID 19129222, 21127053, 30442521
- CYP4A11 (cytochrome P450 family 4 subfamily A member 11): ExTRI2 (1 up, 2 down); PMID 22698814, 27413110, 19708687, 19084549
- WNT7A (Wnt family member 7A): ExTRI2; PMID 37344564
- RBL2 (RB transcriptional corepressor like 2): ExTRI2 (0 up, 2 down); PMID 26574435
- NFKB1 (nuclear factor kappa B subunit 1): TRRUST; PMID 22248096
- ABCA1 (ATP binding cassette subfamily A member 1): ExTRI2, GEREDB (1 up, 3 down); PMID 15883047, 32292343, 16928788
- BCL2 (BCL2 apoptosis regulator): ExTRI2, TRRUST (3 up, 1 down); PMID 16085054, 32505840, 29431616
- GCK (glucokinase): ExTRI2 (1 up, 3 down); PMID 26616219, 24362030
- SLC25A1 (solute carrier family 25 member 1): NTNU Curated; PMID 17267396
- TP53 (tumor protein p53): ExTRI2 (0 up, 5 down); PMID 27547448, 18096695, 29908302
- SCARB1 (scavenger receptor class B member 1): ExTRI2, GEREDB (0 up, 3 down); PMID 15883047
- VDR (vitamin D receptor): ExTRI2; PMID 21592821
- CCL2 (C-C motif chemokine ligand 2): ExTRI2, TRRUST (0 up, 2 down); PMID 22248096, 22674286
- CREB1 (cAMP responsive element binding protein 1): ExTRI2; PMID 17635106
- NOD2 (nucleotide binding oligomerization domain containing 2): TRRUST; PMID 14688115
- MAP1LC3B (microtubule associated protein 1 light chain 3 beta): ExTRI2; PMID 29908302
- SLC2A2 (solute carrier family 2 member 2): ExTRI2 (1 up, 6 down); PMID 26616219, 35646519, 29309761
- TLR4 (toll like receptor 4): ExTRI2; PMID 29360809, 27550658, 28327628
- ATP8B1 (ATPase phospholipid transporting 8B1): ExTRI2; PMID 19407337
- IL13 (interleukin 13): ExTRI2; PMID 23291432
- NFE2L2 (NFE2 like bZIP transcription factor 2): ExTRI2 (0 up, 2 down); PMID 37269088
- PPARA (peroxisome proliferator activated receptor alpha): ExTRI2 (3 up, 3 down); PMID 18448072, 31374856, 16556603, 19708687
- AADAC (arylacetamide deacetylase): ExTRI2 (1 up, 1 down); PMID 22429928
- ATF3 (activating transcription factor 3): ExTRI2 (1 up, 2 down); PMID 35372071
- RELA (RELA proto-oncogene, NF-kB subunit): TRRUST; PMID 22248096
- SMPDL3A (sphingomyelin phosphodiesterase acid like 3A): ExTRI2 (3 up, 1 down); PMID 28414139
- ALDH1A1 (aldehyde dehydrogenase 1 family member A1): ExTRI2; PMID 29431616
- ENPP2 (ectonucleotide pyrophosphatase/phosphodiesterase 2): ExTRI2 (1 up, 1 down); PMID 22473838
- IL2RA (interleukin 2 receptor subunit alpha): ExTRI2, GEREDB (0 up, 3 down); PMID 20173028
- APP (amyloid beta precursor protein): ExTRI2; PMID 20101004
- HMGCS2 (3-hydroxy-3-methylglutaryl-CoA synthase 2): ExTRI2, GEREDB (0 up, 5 down); PMID 17267396, 34944058
- GAS1 (growth arrest specific 1): ExTRI2; PMID 35421365
- CDKN1A (cyclin dependent kinase inhibitor 1A): ExTRI2 (1 up, 3 down); PMID 20531417, 19123943, 24486740, 26574435
- MDM2 (MDM2 proto-oncogene): ExTRI2; PMID 35372071
- HHIP (hedgehog interacting protein): ExTRI2; PMID 35421365

Targets with no sign in the literature, given a positive sign by the database's default rules (169):
- A2ML1: HTRI; PMID 19129222
- ABCB6: ExTRI2; PMID 28970358, 31600704
- AC013461.1: HTRI; PMID 19129222
- ADAMTSL4: HTRI; PMID 19129222
- ALG1: HTRI; PMID 19129222
- ALG1L1P: HTRI; PMID 19129222
- AP1G1: HTRI; PMID 19129222
- ARAP1: HTRI; PMID 19129222
- ARAP3: HTRI; PMID 19129222
- ARFGEF2: HTRI; PMID 19129222
- ARID3C: HTRI; PMID 19129222
- ARNT2: HTRI; PMID 19129222
- ASS1: HTRI; PMID 19129222
- ATG4C: HTRI; PMID 19129222
- ATXN2: HTRI; PMID 19129222
- AURKB: HTRI; PMID 19129222
- B4GALT1: HTRI; PMID 19129222
- BCL9L (BCL9 like): HTRI; PMID 19129222
- BPHL (biphenyl hydrolase like): HTRI; PMID 19129222
- BRAF (B-Raf proto-oncogene, serine/threonine kinase): ExTRI2; PMID 34958586
- CA11: HTRI; PMID 19129222
- CASP10: ExTRI2; PMID 15316010
- CASR (calcium sensing receptor): ExTRI2; PMID 33261147
- CCM2L: HTRI; PMID 19129222
- CD14: ExTRI2; PMID 19949268
- CDH23: HTRI; PMID 19129222
- CEP112: HTRI; PMID 19129222
- CFL1: HTRI; PMID 19129222
- CGA (glycoprotein hormones, alpha polypeptide): NTNU Curated; PMID 7588318
- CLMP: HTRI; PMID 19129222
- CNBD1: HTRI; PMID 19129222
- COPS3: HTRI; PMID 19129222
- CRCP: HTRI; PMID 19129222
- CSHL1: HTRI; PMID 19129222
- CYP39A1: ExTRI2; PMID 19436068
- CYP4F22: HTRI; PMID 19129222
- DALRD3: HTRI; PMID 19129222
- DBP: HTRI, NTNU Curated; PMID 19129222, 9571207
- DDX41: ExTRI2; PMID 23142775
- DDX60L: HTRI; PMID 19129222
- DNAAF2: HTRI; PMID 19129222
- DNAAF4: HTRI; PMID 19129222
- DPF3: HTRI; PMID 19129222
- DPY19L1: HTRI; PMID 19129222
- EEF2KMT: HTRI; PMID 19129222
- EFEMP2: HTRI; PMID 19129222
- EIF2AK2: ExTRI2; PMID 17686861
- EIF2S1: HTRI; PMID 19129222
- F2R: ExTRI2; PMID 25063376
- FAM167A: HTRI; PMID 19129222
- FOCAD: HTRI; PMID 19129222
- FOXP1: HTRI; PMID 19129222
- GALNT14: HTRI; PMID 19129222
- GALNT18 (polypeptide N-acetylgalactosaminyltransferase 18): HTRI; PMID 19129222
- GALT: HTRI; PMID 19129222
- GATAD2A: HTRI; PMID 19129222
- GCG: ExTRI2; PMID 26769831
- GH1: HTRI; PMID 19129222
- GIP: ExTRI2; PMID 26769831
- GLDC: HTRI; PMID 19129222
- GOLGA1: HTRI; PMID 19129222
- GORASP1: HTRI; PMID 19129222
- GRM1 (glutamate metabotropic receptor 1): HTRI; PMID 19129222
- HIVEP3: HTRI; PMID 19129222
- HP: TRRUST; PMID 19723538
- HPGDS: ExTRI2; PMID 16195250
- IGLL3P (immunoglobulin lambda like polypeptide 3, pseudogene): HTRI; PMID 19129222
- IL17RA: ExTRI2; PMID 30799725
- IMPDH2: HTRI; PMID 19129222
- ITPRIP: HTRI; PMID 19129222
- KCNG2: HTRI; PMID 19129222
- KCNK5: HTRI; PMID 19129222
- KCNV2: HTRI; PMID 19129222
- KDM8: HTRI; PMID 19129222
- KDR: NTNU Curated; PMID 23155052
- KLF2: HTRI; PMID 19129222
- KLHL29: HTRI; PMID 19129222
- KRT14: ExTRI2; PMID 28927887
- LMAN2L: HTRI; PMID 19129222
- LMF1: HTRI; PMID 19129222
- LRR1: HTRI; PMID 19129222
- MAP2K1: HTRI; PMID 19129222
- MATN2: ExTRI2; PMID 19949268, 16606623, 27177772, 18095058
- MC2R: HTRI; PMID 19129222
- MED29: HTRI; PMID 19129222
- MGAT2: HTRI; PMID 19129222
- MGST1 (microsomal glutathione S-transferase 1): ExTRI2; PMID 20395309
- MICAL3: HTRI; PMID 19129222
- MTHFD1L: HTRI; PMID 19129222
- MTSS1: HTRI; PMID 19129222
- MUC6 (mucin 6, oligomeric mucus/gel-forming (gene/pseudogene)): HTRI; PMID 19129222
- MUS81: HTRI; PMID 19129222
- MYT1L: HTRI; PMID 19129222
- NAT1: ExTRI2; PMID 22644701
- NBPF15: HTRI; PMID 19129222
- NDUFAF3: HTRI; PMID 19129222
- NFIC: HTRI; PMID 19129222
- NPAS3: HTRI; PMID 19129222
- NQO1: ExTRI2; PMID 22461449
- NSMCE1: HTRI; PMID 19129222
- PATJ: HTRI; PMID 19129222
- PCLAF: HTRI; PMID 19129222
- PHLPP2: HTRI; PMID 19129222
- PINX1: HTRI; PMID 19129222
- PLEK2: HTRI; PMID 19129222
- PLEKHA2: HTRI; PMID 19129222
- PLEKHG2: HTRI; PMID 19129222
- PRICKLE3: HTRI; PMID 19129222
- PRKCZ: HTRI; PMID 19129222
- PRLR: HTRI; PMID 19129222
- PRXL2A: HTRI; PMID 19129222
- PSAP: HTRI; PMID 19129222
- PTPRN2: HTRI; PMID 19129222
- QRICH1: HTRI; PMID 19129222
- RAET1G: HTRI; PMID 19129222
- RASSF3: HTRI; PMID 19129222
- RGS6: HTRI; PMID 19129222
- RPL36AL: HTRI; PMID 19129222
- RPS13: HTRI; PMID 19129222
- RXRA: TRRUST; PMID 21295138
- SCNN1A: HTRI; PMID 19129222
- SGPP1: HTRI; PMID 19129222
- SHANK1: HTRI; PMID 19129222
- SIGMAR1: HTRI; PMID 19129222
- SLC17A9: HTRI; PMID 19129222
- SLC22A2: ExTRI2; PMID 21270793
- SLC22A7: ExTRI2; PMID 32127372
- SLC25A42: HTRI; PMID 19129222
- SLC28A2: ExTRI2; PMID 16928788
- SLC38A1: HTRI; PMID 19129222
- SLC3A1: ExTRI2; PMID 32873097
- SLC40A1: HTRI; PMID 19129222
- SLC43A1: HTRI; PMID 19129222
- SLC6A3: HTRI; PMID 19129222
- SMC5: HTRI; PMID 19129222
- SMS: HTRI; PMID 19129222
- SNORD14A: HTRI; PMID 19129222
- SNX32: HTRI; PMID 19129222
- SORBS2: HTRI; PMID 19129222
- SPHK2 (sphingosine kinase 2): HTRI; PMID 19129222
- SQLE: ExTRI2; PMID 30677459
- SYP: HTRI; PMID 19129222
- TAF2: HTRI; PMID 19129222
- TBC1D14: HTRI; PMID 19129222
- TMEM50A: HTRI; PMID 19129222
- TNFRSF1A: HTRI; PMID 19129222
- TNFRSF25 (TNF receptor superfamily member 25): NTNU Curated; PMID 12504080
- TNIP2: HTRI; PMID 19129222
- TNRC6A: HTRI; PMID 19129222
- TPM4: HTRI; PMID 19129222
- TRIB2: HTRI; PMID 19129222
- TSPO: ExTRI2; PMID 24795576
- TSSK6: HTRI; PMID 19129222
- TTC21A (tetratricopeptide repeat domain 21A): HTRI; PMID 19129222
- TTC7A: HTRI; PMID 19129222
- TTPA: HTRI; PMID 19129222
- TUBB: HTRI; PMID 19129222
- UGT1A5 (UDP glucuronosyltransferase family 1 member A5): ExTRI2; PMID 16120810
- UGT2B7: ExTRI2; PMID 12369890, 21415305
- VAMP4: HTRI; PMID 19129222
- VAMP7: HTRI; PMID 19129222
- VENTX: HTRI; PMID 19129222
- WDR48: HTRI; PMID 19129222
- WDR6: HTRI; PMID 19129222
- WSCD2: HTRI; PMID 19129222
- ZBTB20: HTRI; PMID 19129222
- ZFP36 (ZFP36 zinc finger CCCH-type): HTRI; PMID 19129222
- ZFYVE26: HTRI; PMID 19129222
- ZNF281: HTRI; PMID 19129222
